Ligand: Sema3f
Organism: Mus musculus
Protein name: Semaphorin-3F

Receptors in cell-cell communication lists:
1. Nrp1 (Neuropilin-1): listed by Baccin 2020, Cain 2020, CellTalkDB, ConnectomeDB2025, LIANA mouse consensus, NicheNet v1, OmniPath ligrecextra, Skelly 2018; inferred from the human pair; predicted; secreted ligand; curators' verdict: correct; PMID 24079887, 15802023, 9331348, 22948112, 20387901, 9883722, 26633812
2. Nrp2 (Neuropilin-2): listed by Baccin 2020, Cain 2020, CellTalkDB, ConnectomeDB2025, NicheNet v1, OmniPath ligrecextra, Skelly 2018; stimulation; secreted ligand; curators' verdict: correct; PMID 22948112, 25734514, 18283547, 15721238, 26156437, 9331348, 9856463, 20387901, 9883722, 29067024, 16816121, 25068647
3. Plxna3 (Plexin-A3): listed by Baccin 2020, Cain 2020, CellTalkDB, ConnectomeDB2025, NicheNet v1, OmniPath ligrecextra, Skelly 2018; stimulation; secreted ligand; curators' verdict: not expressed; PMID 25734514, 15721238, 25143608
4. Plxna1 (Plexin-A1): listed by Cain 2020, ConnectomeDB2025, OmniPath ligrecextra, Skelly 2018; PMID 11239433, 26156437
5. Nrp2+Plxna1: listed by CellChatDB v2, LIANA mouse consensus; SEMA3 signalling; secreted signaling; PMID 27533782
6. Nrp2+Plxna2: listed by CellChatDB v2, LIANA mouse consensus; SEMA3 signalling; secreted signaling; PMID 27533782
7. Nrp2+Plxna3: listed by CellChatDB v2, LIANA mouse consensus; SEMA3 signalling; secreted signaling; PMID 27533782
8. Nrp2+Plxna4: listed by CellChatDB v2, LIANA mouse consensus; SEMA3 signalling; secreted signaling; PMID 27533782
9. Plxna2 (Plexin-A2): listed by ConnectomeDB2025; inferred from the human pair; PMID 11239433